Organism: Homo sapiens
Source: CollecTRI2
Regulator class: candidate transcription cofactor
Content: signed links from curated resources and from text mining of abstracts (ExTRI2); counts in brackets are statements of an increase or a decrease

Repressed targets (1):
- NGFR (nerve growth factor receptor): ExTRI2; PMID 16828166

Regulator: LCORL (ligand dependent nuclear receptor corepressor like)
